Pathway figure: Critical role of toll-like receptors - From microbial recognition to autoimmunity: A comprehensive review
Paper: The critical role of toll-like receptors - From microbial recognition to autoimmunity: A comprehensive review. Maximiliano Javier Jiménez-Dalmaroni, et al. Autoimmun Rev. ;15(1):1-8. PMC4679489, Figure 2
Automatic matches of the figure's words to Homo sapiens gene names (unchecked): TLR2, TLR5, TLR1, TLR6, TLR4, MYD88, MAL, IRAK1, TRAF6, TLR3, TLR9, TLR7, TAB2, IRAK4, TRAF3, TAB3, TBK1, UNK, IRF3, IRF7

Caption: TLRs signal through MyD88-dependent and MyD88-independent pathways.1) MyD88 signaling pathway. After ligand binding at the plasma membrane (TLR2/1, TLR2/6, TLR4/MD-2 and TLR5) or endocytic vesicles (TLR7, TLR8, TLR9), TLRs recruit the adaptor molecule MyD88 to their TIR domains. TLR2/1, TLR2/6, TLR4/MD-2 also recruit the MyD88 adapter like protein (MAL) or also called TIR domain-containing adaptor protein (TIRAP). MyD88 consists of two domains: a TIR domain, which interacts with the TIR domain of toll-like receptors and a death domain. The death domain of MyD88 recruits IRAK proteins 1, 2, 4, which recruit TRAF6 to the receptor complex. Phosphorylated IRAK1 and TRAF6 then dissociate from the receptor and form a complex with TAK1, TAB1 and TAB2 at the plasma membrane, which induces the phosphorylation of TAB2 and TAK1.Following TAK1 and TAB1 phosphorylation, IRAK1 is degraded at the plasma membrane, and the remaining complex (consisting of TRAF6, TAK1, TAB1 and TAB2) translocate to the cytosol leading to the ubiquitination of TRAF6, and activation of TAK1. Activated TAK1 modulates the IκB kinase (IKK) complex, which is composed of two kinase subunits (IKKα and IKKβ) and a regulatory subunit termed IKKγ or NEMO (NFκB essential modulator). In resting cells, IκB is bound to NFκB avoiding the translocation of NFκB to the nucleus. Activation of IKK leads to phosphorylation of IκBs, which trigger their polyubiquitination and proteosomal degradation and subsequently, releasing NFκB to translocate to the nucleus. AK1 also activates the MAP kinase kinase MKK3/6-p38 signaling cascade, leading to cAMP response element binding (CREB) nuclear transcription factor activation and the MKK4/7-Jun N-terminal kinase (JNK) mediated activation of the transcription factor activator protein-1 (AP-1). AP-1 in concert with NFκB activates the expression of pro-inflammatory cytokines, chemokines and MHC costimulatory molecules. 2) TRIF signaling pathway. After activation of TLR4 and TLR3, TRIF are recruited to their TIR domains. TRAM (TRIF-adaptor molecule) is another adaptor recruited to the TIR domain of TLR4. Subsequently IKKε (also known as inducible IKK (IKKi) and TBK1 and TRAF3 are recruited to the TRIF/TIR or TRAM/TRIF/TIR complexes. TBK1 phosphorylates IRF3 and IRF7, which activate, in complex with p300 and CBP (CREB binding protein), the expression of interferon inducible genes, IP-10 and RANTES. TRIF can also bind TRAF6 and activate a late production of pro-inflammatory cytokines through NFκB activation.
